Pathway figure: Tumor necrosis factorA and its osteoblastogenesis paradoxical effects
Paper: Classical and Paradoxical Effects of TNF-α on Bone Homeostasis. Bilal Osta, et al. Front Immunol. 2014;5:48. PMC3923157, F2
Possible Homo sapiens genes, matched automatically to the figure's text: CERK, RUNX2, SOST, LRP6, LRP5

Caption: Tumor necrosis factor-α and its osteoblastogenesis paradoxical effects. (A) Under normal condition, various receptors and downstream signaling pathways can be activated in osteoblasts. The most common ligands, receptors, and their signal transduction are represented in black. Essential pathways involve bone morphogenetic proteins (BMPs) and their receptors, acting via SMAD proteins to directly or transcriptionally activate RUNX2 and its subsequent downstream cellular events and the Wnt–frizzled pathway, which utilizes β-catenin for further activities. Under inflammatory conditions, the release of pro-inflammatory cytokines such as TNF-α and IL-6 leads to the inhibition of osteogenic differentiation via several mechanisms (represented in green in the figure). IL-6 inhibits mitogen-activated protein kinase (MAPK) activities by activated signal transducers and activators of transcription (STAT). TNF-α activates SMAD ubiquitination regulatory factor-1 (SMURF1) and SMURF2 leading to the inhibition of SMADs. The pro-inflammatory cytokines also up-regulate dickkopf-related protein 1 (DKK-1) and sclerostin (SOST), which inhibit the Wnt–frizzled pathway, whereas many other osteoblast gene products are down-regulated. (B) TNF-α can also favor osteogenic differentiation via NF-κB by increasing expression of BMP-2, Osx, Runx2, OCN, and Wnt pathway. [AP-1, activator protein 1; BMPR, BMP receptor; ERK, extracellular signal-regulated kinase; FGF, fibroblast growth factor; gp130, glycoprotein 130; IL-6R, IL-6 receptor; JAK, janus kinase; JNK, JUN N-terminal kinase; LRP5-6, low-density lipoprotein receptor-related protein 5 or 6; Osx, osterix (Sp7); OPG, osteoprotegerin; ALP, alkaline phosphatase; BSP, bone sialoprotein; OPN, osteopontin; OCN, osteocalcin; p38, p38 MAPK].
